Lenep (MGI:MGI:1930020)
Organism: Mus musculus
Type: Gene Ontology causal activity model

Annotated activities:
- Lenep has no recorded biological process [GO_REF:0000015]
- Lenep has no recorded molecular function [GO_REF:0000015]
Other statements:
- Lenep (located in cytoplasm) [PMID 10655141]